EC 1.2.1.21: glycolaldehyde dehydrogenase (BRENDA)
Reaction: glycolaldehyde + NAD+ + H2O = glycolate + NADH + 2 H+
Class: Oxidoreductases > Acting on the aldehyde or oxo group of donors > With NAD+ or NADP+ as acceptor
Synonyms: dehydrogenase, glycol aldehyde
BRENDA pathways: degradation of pentoses; glutamate and glutamine metabolism; glycine betaine biosynthesis; non-pathway related; propanol degradation
KEGG pathways: Alanine, aspartate and glutamate metabolism; Biosynthesis of secondary metabolites; Butanoate metabolism; Chloroalkane and chloroalkene degradation; Glycine, serine and threonine metabolism; Glycolysis / Gluconeogenesis; Glyoxylate and dicarboxylate metabolism; Methane metabolism; Microbial metabolism in diverse environments; Nicotinate and nicotinamide metabolism; Pyruvate metabolism; Tyrosine metabolism; beta-Alanine metabolism
MetaCyc pathways: 4-aminobutanoate degradation I; 4-aminobutanoate degradation III; 4-aminobutanoate degradation IV; D-arabinose degradation II; GABA shunt I; GABA shunt II; N-methylpyrrolidone degradation; choline degradation I; choline degradation IV; ethanol degradation II; ethanol degradation III; ethanol degradation IV; ethylene glycol degradation; formaldehyde oxidation IV (thiol-independent); glycine betaine biosynthesis I (Gram-negative bacteria); glycine betaine biosynthesis II (Gram-positive bacteria); glycine betaine biosynthesis III (plants); hypotaurine degradation; isopropylamine degradation; methanol oxidation to carbon dioxide

Caballero, E.; Baldoma, L.; Ros, J.; Boronat, A.; Aguilar, J. Identification of lactaldehyde dehydrogenase and glycolaldehyde dehydrogenase as functions of the same protein in Escherichia coli (1983), J. Biol. Chem., 258, 7788-7792.
Organisms: Escherichia coli
Substrates and products: glycolaldehyde + NAD+ + H2O -> glycolate + NADH
Specific activity: 0.01 µmol/min/mg (enzyme activity in crude extracts of temperature sensitive strain JA-104 at 42°C); 0.12 µmol/min/mg (enzyme activity in crude extracts of temperature sensitive strain JA-104 at 30°C); 0.13 µmol/min/mg (enzyme activity in crude extracts of strain 1 grown on casein hydrosylate); 0.21 µmol/min/mg (enzyme activity in crude extracts of strain 1 grown on fucose); 0.34 µmol/min/mg (enzyme activity in crude extracts of strain JA-102 grown on ethylene glycol); 10.5 µmol/min/mg (strain 3); 30.5 µmol/min/mg (strain JA-102)
Purification: protein identical to lactaldehyde dehydrogenase

Boronat, A.; Caballero, E.; Aguilar, J. Experimental evolution of a metabolic pathway for ethylene glycol utilization by Escherichia coli (1983), J. Bacteriol., 153, 134-139.
Organisms: Escherichia coli
Protein: grown on ethylene glycol
Substrates and products: glycolaldehyde + NAD+ + H2O -> glycolate + NADH
Cofactors: NAD+; NADP+ (10 times lower activity compared to NAD+)
Specific activity: 0.145 µmol/min/mg (enzyme activity in crude extracts of wild-type strain G1); 0.165 µmol/min/mg (enzyme activity in crude extracts of wild-type strain G3); 0.56 µmol/min/mg (enzyme activity in crude extracts of ethylene glycol positive mutant strain EG3)

Morita, H.; Yamamoto, K.; Tani, Y.; Ogata, K.; Yamada, H. Glycoladehyde dehydrogenase, an enzyme related to vitamin B6 biosynthesis, from Bacillus subtilis (1979), Agric. Biol. Chem., 43, 317-323.
Organisms: Bacillus subtilis, Bacillus subtilis IFO 3007
Substrates and products: acetaldehyde + NAD+ + H2O <=> acetate + NADH + H+ [Bacillus subtilis, Bacillus subtilis IFO 3007]; benzaldehyde + NAD+ + H2O -> benzoate + NADH + H+ (good substrate for oxidizing reaction, bad substrate for reducing reaction, very low activity with NADP+) [Bacillus subtilis, Bacillus subtilis IFO 3007]; DL-glyceraldehyde + NAD+ + H2O -> 2,3-dihydroxypropanoic acid + NADH + H+ [Bacillus subtilis]; glycolaldehyde + NAD+ + H2O <=> glycolate + NADH [Bacillus subtilis, Bacillus subtilis IFO 3007]; glycolaldehyde + NADP+ + H2O <=> glycolate + NADPH + H+ (87.4% of activity with NAD+, 595% of activity with NADH in reverse reaction) [Bacillus subtilis, Bacillus subtilis IFO 3007]; hydroxypyruvate + NAD+ + H2O -> ? [Bacillus subtilis]; propionaldehyde + NAD+ + H2O -> propionate + NADH [Bacillus subtilis, Bacillus subtilis IFO 3007]
Cofactors: NAD+ [Bacillus subtilis]; NADP+ (87.4% of activity with NAD+ in glycolaldehyde oxidation, NADPH is 6 times more effectiv than NADH in glycolate reduction) [Bacillus subtilis]
Inhibitors (-): Fe2+ (1 mM, 63% inhibition) [Bacillus subtilis]; HgCl2 [Bacillus subtilis]; p-chloromercuribenzoate (0.1 mM, 36% inhibition) [Bacillus subtilis]
KM: 0.00023 mM for benzaldehyde [Bacillus subtilis]; 0.023 mM for propionaldehyde [Bacillus subtilis]; 0.038 mM for acetaldehyde [Bacillus subtilis]; 0.25 mM for glycolaldehyde [Bacillus subtilis]
Specific activity: 0.322 µmol/min/mg [Bacillus subtilis]
Stability: glycerol stabilizes [Bacillus subtilis]; unstable enzyme, not stabilized by PMSF [Bacillus subtilis]
Storage: -20°C [Bacillus subtilis]
Purification: isozymes A and B [Bacillus subtilis]

Morita, H.; Nishimura, T.; Tani, Y.; Ogata, K.; Yamada, H. Bacterial distribution of glycolaldehyde dehydrogenase in relation to vitamin B6 biosynthesis (1979), Agric. Biol. Chem., 43, 185-186.
Organisms: Agrobacterium tumefaciens, Alcaligenes viscolactis, Bacillus licheniformis, Bacillus subtilis, Corynebacterium glutamicum, Flavobacterium sp., Klebsiella aerogenes, Klebsiella pneumoniae, Micrococcus luteus, Pimelobacter simplex, Priestia megaterium, Protaminobacter alboflavus, Proteus vulgaris, Pseudomonas fluorescens, Rhodococcus equi, Salmonella enterica subsp. enterica serovar Typhimurium, Staphylococcus aureus
Substrates and products: glycolaldehyde + NAD+ + H2O => glycolate + NADH [Staphylococcus aureus]; glycolaldehyde + NAD+ + H2O <=> glycolate + NADH [Bacillus subtilis, Pimelobacter simplex, Proteus vulgaris, Rhodococcus equi]; glycolaldehyde + NAD+ + H2O => glycolate + NADH (oxidation of glycolaldehyde) [Priestia megaterium, Corynebacterium glutamicum, Micrococcus luteus, Bacillus licheniformis, Agrobacterium tumefaciens]; glycolaldehyde + NAD+ + H2O => glycolate + NADH (reduction of glycolate) [Salmonella enterica subsp. enterica serovar Typhimurium, Pseudomonas fluorescens, Klebsiella aerogenes, Klebsiella pneumoniae, Agrobacterium tumefaciens, Protaminobacter alboflavus, Alcaligenes viscolactis]; glycolaldehyde + NAD+ + H2O <=> glycolate + NADH (reduction of glycolate) [Flavobacterium sp.]
Specific activity: 0.042 µmol/min/mg (glycolate reduction in cell extracts) [Alcaligenes viscolactis]; 0.1 µmol/min/mg (glycolate reduction in cell extracts) [Pimelobacter simplex]; 0.105 µmol/min/mg (glycolate reduction in cell extracts) [Klebsiella aerogenes]; 0.11 µmol/min/mg (glycolate reduction in cell extracts) [Pseudomonas fluorescens]; 0.12 µmol/min/mg (glycolate reduction in cell extracts) [Corynebacterium glutamicum]; 0.136 µmol/min/mg (glycolate reduction in cell extracts) [Klebsiella pneumoniae]; 0.187 µmol/min/mg (glycolate reduction in cell extracts) [Proteus vulgaris]; 0.23 µmol/min/mg (glycolate reduction in cell extracts) [Salmonella enterica subsp. enterica serovar Typhimurium]; 0.262 µmol/min/mg (glycolaldehyde oxidation in cell extracts) [Rhodococcus equi]; 0.267 µmol/min/mg (glycolaldehyde oxidation in cell extracts) [Pimelobacter simplex]; 0.3 µmol/min/mg (glycoldehyde oxidation in cell extracts) [Agrobacterium tumefaciens]; 0.325 µmol/min/mg (glycolaldehyde oxidation in cell extracts) [Priestia megaterium]; 0.362 µmol/min/mg (glycolate reduction in cell extracts) [Agrobacterium tumefaciens]; 0.825 µmol/min/mg (glycolate reduction in cell extracts) [Protaminobacter alboflavus]; 0.927 µmol/min/mg (glycolate reduction in cell extracts) [Flavobacterium sp.]; 1.079 µmol/min/mg (glycolaldehyde oxidation in cell extracts) [Bacillus licheniformis]; 1.549 µmol/min/mg (strain IFO 3009, glycolate reduction in cell extracts) [Bacillus subtilis]; 1.65 µmol/min/mg (glycolaldehyde oxidation in cell extracts) [Micrococcus luteus]; 10.39 µmol/min/mg (glycolaldehyde oxidation in cell extracts) [Corynebacterium glutamicum]

Morita, H.; Tani, Y.; Ogata, K.; Yamada, H. Further characterization of glycolaldehyde dehydrogenase isozymes from Escherichia coli B involvement in vitamin B6 biosynthesis (1978), Agric. Biol. Chem., 42, 2077-2081.
Organisms: Escherichia coli, Escherichia coli B WG1
Substrates and products: glycolaldehyde + NAD+ + H2O -> glycolate + NADH (relative activity of isozymes A, B and C in wild-type strain in%: 75.2/19.7/5.2) [Escherichia coli, Escherichia coli B WG1]; glycolaldehyde + NADP+ + H2O -> glycolate + NADPH + H+ [Escherichia coli, Escherichia coli B WG1]
Inhibitors (-): glycolaldehyde (substrate inhibition) [Escherichia coli]; glycolate (substrate inhibition) [Escherichia coli]
Ki: 0.00085 mM for glycolate (isozyme B) [Escherichia coli]; 0.0021 mM for glycolaldehyde (isozyme A) [Escherichia coli]; 0.004 mM for glycolaldehyde (isozyme B) [Escherichia coli]; 0.085 mM for glycolate (isozyme A) [Escherichia coli]; 0.13 mM for glycolate (isozyme C) [Escherichia coli]; 8.3 mM for glycolaldehyde (isozyme C) [Escherichia coli]
KM: 0.000000059 mM for glycolate (isozyme A from vitamin B6 auxotroph mutant strain WG3) [Escherichia coli]; 0.000000069 mM for glycolate (isozyme A) [Escherichia coli]; 0.025 mM for NADPH (isozyme C) [Escherichia coli]; 0.027 mM for glycolaldehyde (isozyme A) [Escherichia coli]; 0.049 mM for glycolate (isozyme C) [Escherichia coli]; 0.067 mM for NADP+ (isozyme A) [Escherichia coli]; 0.094 mM for NADPH (isozyme B) [Escherichia coli]; 0.11 mM for NADP+ (isozyme B) [Escherichia coli]; 0.12 mM for NADPH (isozyme A) [Escherichia coli]; 0.13 mM for NADP+ (isozyme C) [Escherichia coli]; 0.15 mM for NADPH (isozyme A from vitamin B6 auxotroph mutant strain WG3) [Escherichia coli]; 0.15 mM for NADP+ (isozyme A from vitamin B6 auxotroph mutant strain WG3) [Escherichia coli]; 8.3 mM for glycolaldehyde (isozyme C) [Escherichia coli]; 11 mM for glycolate (isozyme B) [Escherichia coli]; 14 mM for glycolaldehyde (isozyme A from vitamin B6 auxotroph mutant strain WG3) [Escherichia coli]; 27 mM for glycolaldehyde (isozyme B) [Escherichia coli]
Localisation: cytoplasm (isozymes B and C) [Escherichia coli]; periplasm (isozyme A) [Escherichia coli]

Morita, H.; Tani, Y.; Ogata, K. Control of glycolaldehyde dehydrogenase in vitamin B6 biosynthesis in Escherichia coli B (1978), Agric. Biol. Chem., 42, 69-73.
Organisms: Escherichia coli, Escherichia coli B WG1
Substrates and products: glycolaldehyde + NAD+ + H2O -> glycolate + NADH [Escherichia coli, Escherichia coli B WG1]
Activators (+): pyridoxal (approx. 0.1 mM, 1.4fold increase in activity of isozyme A) [Escherichia coli]; pyridoxal 5'-phosphate (approx. 0.1 mM, 1.5fold increase in activity of isozyme B) [Escherichia coli]; pyridoxine (0.1 mM, 1.5fold increase in activity of isozyme B) [Escherichia coli]
Inhibitors (-): pyridoxal (0.01 mM, 40% inhibition of total enzyme activity in cell extracts) [Escherichia coli]; pyridoxamine (approx. 0.1 mM, 22% inhibition of isozyme A) [Escherichia coli]; pyridoxamine phosphate (approx. 0.1 mM, 23% inhibition of isozyme A) [Escherichia coli]; pyridoxine (approx. 0.1 mM, 33% inhibition of isozyme C, 0.39 mM, 50% inhibition) [Escherichia coli]; pyridoxine phosphate (approx. 0.1 mM, 23% inhibition of isozyme C) [Escherichia coli]
Ki: 0.33 mM for pyridoxine (inhibition of isozyme C) [Escherichia coli]

Tani, Y.; Morita, H.; Nishise, H.; Ogata, K. Separation and characterization of glycolaldehyde dehydrogenase isozymes in Escherichia coli B (1978), Agric. Biol. Chem., 42, 63-68.
Organisms: Escherichia coli, Escherichia coli B WG1
Substrates and products: acetaldehyde + NAD+ + H2O <=> acetate + NADH + H+ (reverse reaction, isozyme A, 188% of activity with glycolate, isozyme B, 112%, isozyme C, 74%) [Escherichia coli, Escherichia coli B WG1]; benzaldehyde + NAD+ + H2O -> benzoate + NADH + H+ (isozyme A, 195% of activity with glycolate in reverse reaction) [Escherichia coli, Escherichia coli B WG1]; betaine + NADH -> betaine aldehyde + NAD+ + H2O (isozyme A 139% of activity with glycolate, isozyme B, 76%; product: glucono-delta-lactone is not used as substrate) [Escherichia coli]; formate + NADH -> methanal + NAD+ (isozyme A, 163% of activity with glycolate) [Escherichia coli]; glycolaldehyde + NAD+ + H2O <=> glycolate + NADH [Escherichia coli, Escherichia coli B WG1]; glyoxylate + NADH -> glyoxal + NAD+ (isozyme A, 417% of activity with glycolate, isozyme B 714%, isozyme C 150%) [Escherichia coli]; malonate + NADH -> malonic semialdehyde + NAD+ + H2O (isozyme A, 83% of activity with glycolate) [Escherichia coli]; oxalate + NADH -> glyoxylate + NAD+ (isozyme A, 167% of activity with glycolate, isozyme B, 71%) [Escherichia coli, Escherichia coli B WG1]; succinate + NADH -> succinic semialdehyde + NAD+ + H2O (isozyme A, 146% of activity with glycolate, isozyme B 6%) [Escherichia coli, Escherichia coli B WG1]
Cofactors: NADP+ [Escherichia coli]
Inhibitors (-): Al3+ (1 mM, isozyme A, 26% inhibition) [Escherichia coli]; As3+ (1 mM, isozyme A, 42% inhibition, isozyme B, 11% inhibition, isozyme C, 55% inhibition, complete inhibition of isozyme A from pyridoxine auxotroph mutant strain WG3) [Escherichia coli]; Ca2+ (1 mM, isozyme A, 42% inhibition, isozyme B, 32% inhibition, complete inhibition of isozyme A from pyridoxine auxotroph mutant strain WG3) [Escherichia coli]; Co2+ (1 mM, isozyme A, 71% inhibition, isozyme B, 51% inhibition, complete inhibition of isozyme A from pyridoxine auxotroph mutant strain WG3) [Escherichia coli]; Fe2+ (1 mM, isozyme A, 18% inhibition) [Escherichia coli]; HgCl2 (1 mM, complete inhibition of isozymes A, B, and C) [Escherichia coli]; KCN (isozymes A and C) [Escherichia coli]; Mg2+ (1 mM, isozyme A, 33% inhibition, isozyme B, 54% inhibition, complete inhibition of isozyme A from pyridoxine auxotroph mutant strain WG3) [Escherichia coli]; Mn2+ (1 mM, isozyme A, 20% inhibition, isozyme C, 44% inhibition) [Escherichia coli]; monoiodoacetate (1 mM, isozymes A, 83% inhibition, isozyme C, 100% inhibition) [Escherichia coli]; MoO22- (1 mM, complete inhibition of isozyme A from pyridoxine auxotroph mutant strain WG3) [Escherichia coli]; Zn2+ (1 mM, isozyme A, 30% inhibition) [Escherichia coli]
Specific activity: 2.7 µmol/min/mg (isozyme B) [Escherichia coli]; 2.75 µmol/min/mg (isozyme C) [Escherichia coli]; 3.66 µmol/min/mg (isozyme A) [Escherichia coli]; 6.38 µmol/min/mg (isozyme A from pyridoxine auxotroph strain WG3) [Escherichia coli]
Molecular weight: 68000 Da (isozyme B, gel filtration) [Escherichia coli]; 225000 Da (isozyme A, gel filtration) [Escherichia coli]; 345000 Da (isozyme C, gel filtration) [Escherichia coli]
pH optimum: 5 (glycolate reduction, isozyme A, B) [Escherichia coli]; 5.4 (isozyme A, glycolaldehyde oxidation) [Escherichia coli]; 6 (glycolate reduction, isozyme C) [Escherichia coli]
Temperature optimum: 20 °C (isozyme A) [Escherichia coli]; 30 °C (isozyme A from strain WG3) [Escherichia coli]; 45 °C (isozymes B and C) [Escherichia coli]
Storage: -20°C [Escherichia coli]
Purification: partial: isozymes A, B and C [Escherichia coli]